Pentose phosphate pathway in Nicotiana tabacum (Common tobacco)

Class: Carbohydrate degradation

Sub-pathway: D-ribulose 5-phosphate from D-glucose 6-phosphate (oxidative stage)
Step 1 of 3: Glucose-6-phosphate 1-dehydrogenase, chloroplastic, UniProt Q43793, EC 1.1.1.49
  D-glucose 6-phosphate + NADP(+) = 6-phospho-D-glucono-1,5-lactone + NADPH + H(+) [RHEA:15841]
  Regulation: Regulated by metabolites. Post-translationally inactivated by cysteine-mediated redox modification via the ferredoxin-thioredoxin system in the light and this avoids futile cycles with photosynthetic CO2 fixation (By similarity).
  Location: Plastid, chloroplast
  Function: Catalyzes the rate-limiting step of the oxidative pentose-phosphate pathway, which represents a route for the dissimilation of carbohydrates besides glycolysis. The main function of this enzyme is to provide reducing power (NADPH) and pentose phosphates for fatty acid and nucleic acid synthesis which are involved in membrane synthesis and cell division (By similarity).
  Evidence for the pathway: curator inference
